Relations of Homo sapiens EIF3A in Comparative Toxicogenomics Database, through Pathway Commons
This database curates links between chemicals and genes. Its gene-to-gene pairs are inferred by rule, often only because both genes are linked to the same chemical, so the cited papers may not show a direct effect.

EIF3A has its expression controlled by FGF2 [PMID 37664457]; INS [PMID 28628672].
EIF3A has its state changed by AQP7 [PMID 11972053, 32406909]; AQP9 [PMID 11972053, 19341753, 32406909]; AS3MT [PMID 28537708, 32406909]; CTSL [PMID 23968587, 32406909]; GSTO1 [PMID 16930657, 32406909]; PNP [PMID 12928150, 19248796, 32406909]; SLCO1B1 [PMID 16479312, 32406909].
EIF3A is affected by (-)-demecolcine [PMID 23649840]; 1-chloro-2,4-dinitrobenzene [PMID 29267982]; 3-isobutyl-1-methyl-7H-xanthine [PMID 28628672]; 4,4'-sulfonyldiphenol [PMID 28628672]; Copper [PMID 20971185]; Cuprizon [PMID 34122009]; FR900359 [PMID 37730182]; L-ascorbic acid [PMID 19197388]; Selenium [PMID 19244175]; Vitamin E [PMID 19244175]; all-trans-retinoic acid [PMID 15498508, 33167477]; aristolochic acid A [PMID 33212167]; arsenite(3-) [PMID 23974009, 32406909]; benzene-1,2,4-triol [PMID 17572062]; benzo[a]pyrene diol epoxide I [PMID 19150397]; bisphenol A [PMID 24552547, 25181051, 30903817, 34186270, 37567409]; bisphenol F [PMID 28628672]; caffeine [PMID 35688186]; cannabidiol [PMID 34122009]; carbamazepine [PMID 24752500]; cinnamaldehyde [PMID 29267982]; cisplatin [PMID 25450742]; copper(II) sulfate [PMID 19549813]; coumarin [PMID 35688186]; cyclosporin A [PMID 25562108].
EIF3A is affected by dexamethasone [PMID 28628672]; diclofenac [PMID 24752500]; disodium selenite [PMID 18175754]; doxorubicin [PMID 29803840]; hydrogen peroxide [PMID 20044591, 21179406]; indometacin [PMID 28628672]; ivermectin [PMID 32959892]; paracetamol [PMID 22230336]; quercetin [PMID 15221776]; ribonucleotide; sodium arsenite [PMID 30528433]; tamibarotene [PMID 15498508]; theophylline [PMID 16083514]; titanium dioxide [PMID 34973136]; trichostatin A [PMID 28542535].
EIF3A is in a complex with G3BP1.